Pathway figure: Outline of the pathway of synthesis of Resolvins and related mediators from EPA and DHA
Paper: Nutrition Therapy, Glucose Control, and Brain Metabolism in Traumatic Brain Injury: A Multimodal Monitoring Approach. Pedro Kurtz, et al. Front Neurosci. 2020;14:190. PMC7105880, F2

Caption: Outline of the pathway of synthesis of Resolvins and related mediators from EPA and DHA. COX, cyclooxygenase; HpDHA, hydroxiperoxidocosahexaenoic; HpEPE, hydroxiperoxyeicosapentaenoic; LOX, lipoxygenase; LT, leucotriene; PG, prostaglandin; Rv, resolvin, TX, tromboxane.
